# L-tryptophan indole-lyase (deaminating; pyruvate-forming)
KEGG reaction R00673

## Equation
L-Tryptophan + H2O <=> Indole + Pyruvate + Ammonia

## Compounds
  H2O (C00001, H2O)
  Ammonia (C00014, NH3)
  Pyruvate (C00022, C3H4O3)
  L-Tryptophan (C00078, C11H12N2O2)
  Indole (C00463, C8H7N)

## Substrate-product pairs
  L-Tryptophan / Indole (RC00209)
  Pyruvate / L-Tryptophan (RC00355)

## Pathways
  Tryptophan metabolism (map00380)
  Metabolic pathways (map01100)

## Enzymes
  tryptophanase (EC 4.1.99.1)

## Orthologs
  tryptophanase (tnaA, K01667): E. coli tnaA

## Comment
  multi-step reaction
  intermediate (2-aminoacrylate Schiff base with PLP)

## Cross-references
  RHEA: 19556
